CK1 in Wnt-signaling
The CK1 Family: Contribution to Cellular Stress Response and Its Role in Carcinogenesis. Uwe Knippschild, et al. Front Oncol. 2014;4:96. PMC4032983, Figure 6

CK1 in Wnt-signaling. (A) In the absence of the Wnt ligand, β-catenin is progressively phosphorylated by CK1α and GSK3 (1), recruited to β-TrCP for ubiquitination (2), and thereby primed for proteasome- dependent degradation (3). (B) After binding of Wnt to Frizzled and LRP5/6 (1), LRP5/6 is phosphorylated by CK1γ (positive regulation) and CK1ε (negative regulation) (2). It then recruits Axin and the β-catenin destruction complex to the membrane and inhibits GSK3 (3, 4). Wnt-activated CK1δ and ε phosphorylate Disheveled (DVL) and Axin (5), induce a conformational change in the β-catenin destruction complex and initiate the dissociation of various components (6). CK1ε cooperates with DDX3 in phosphorylating DVL (7). Also, TCF3 can be phosphorylated by CK1δ and ε thereby increasing its binding to β-catenin followed by the nuclear translocation of TCF3/β- catenin (8). The non-canonical Wnt pathway is positively regulated by CK1δ- and ε-dependent release of Rap1 from Sipa1L1 inhibition (9). The Rho/JNK signaling cascade is activated after phosphorylation of DVL (10) [adapted from Cheong and Virshup ()].

Possible Homo sapiens genes, matched automatically to the figure's text: LRP6, LRP5, CTNNB1, RHOA, APC, RHO, SIPA1L1
